Transport systems of one family in the Transporter Classification Database (α-Type Channels).

Putative amide transporter (AmiS) (Wilson et al., 1995).
Example: AmiS of Pseudomonas aeruginosa [Bacteria]
Substrates: amide
Protein: amiS (Q51417) - Putative transporter protein AmiS - Pseudomonas aeruginosa (strain ATCC 15692 / DSM 22644 / CIP 104116 / JCM 14847 / LMG 12228 / 1C / PRS 101 / PAO1) - 6 TMS - Cell membrane / Multi-pass membrane protein
PMIDs: 7642533, 10984043, 2495988

Putative amide transporter (AmiS) Bacteria AmiS of Rhodococcus erythropolis
Substrates: amide
Protein: amiS2 (Q53185) - Putative transporter protein AmiS2 - Rhodococcus erythropolis (Arthrobacter picolinophilus) - 7 TMS - Cell membrane / Multi-pass membrane protein
PMIDs: 8982091

Proton-gated urea transport channel (UreI) (pH-sensitive). Allows the transmembrane flow of urea, hydroxyurea and (at a low rate) water. KB for urea is ~150mM (Sachs et al., 2006; Scott et al., 2010). Transport kinetics and selectivity have been defined (Gray et al., 2011). The 3-d structure reveals a hexameric protein with a channel included within the twisted 6 TMS bundle of each protomer. It displays a two helix hairpin structure repeated three times around the central axis of the channel (Strugatsky et al. 2012).
Example: UreI of Helicobacter pylori [Bacteria]
Substrates: urea, hydroxyurea
Protein: ureI (Q09068) - Acid-activated urea channel - Helicobacter pylori (strain ATCC 700392 / 26695) (Campylobacter pylori) - 6 TMS - Cell inner membrane / Multi-pass membrane protein
Structures: 3ux4
PMIDs: 1313413, 10844692, 11742075, 9252185, 9712811, 10642549, 11442825, 11737644, 12388207

Urea transporter channel (UreI) (pH-insensitive)BacteriaUreI of Streptococcus salivarius
Substrates: urea
Protein: Q55052 - UreI - Streptococcus salivarius - 6 TMS - Cell membrane / Multi-pass membrane protein
PMIDs: 9791132

Urea transporter channel (UreI) (pH-sensitive)BacteriaUreI of Helicobacter hepaticus (AAK69200)
Substrates: urea
Protein: Q93PJ3 - Urease accessory protein UreI - Helicobacter hepaticus - 6 TMS - Cell inner membrane / Multi-pass membrane protein
PMIDs: 11500473, 12810954

The hexameric ring urea/acetamide/small amide channel, UreI (7 TMSs) (Huysmans et al., 2012).
Example: UreI of Bacillus cereus (Q814I5) [Bacteria]
Substrates: urea, acetamide
Protein: Q814I5 - Acetamide transporter - Bacillus cereus (strain ATCC 14579 / DSM 31) - 7 TMS
PMIDs: 12721630

Together, these records describe The Urea/Amide Channel (UAC) Family (TC 1.A.29).